1D-myo-inositol hexakisphosphate biosynthesis V (from Ins(1,3,4)P3)

Organism: Arabidopsis thaliana
Source: AraCyc 15.0

Reaction steps:
1. D-myo-inositol (1,3,4)-trisphosphate + ATP => H+ + D-myo-inositol (1,3,4,6)-tetrakisphosphate + ADP (EC 2.7.1.159; 2.7.1.133-RXN)
   enzyme: Ins(1,3,4)P3 6-kinase, encoded by AT5G16760.1; evidence: experimental, PMID 9126335
   enzyme: inositol-1,3,4-trisphosphate 5/6-kinase, encoded by AT4G33770.1, AT4G08170.2, AT2G43980.1; evidence: computational, experimental, PMID 17698066
2. D-myo-inositol (1,3,4,6)-tetrakisphosphate + ATP => H+ + D-myo-inositol 1,3,4,5,6-pentakisphosphate + ADP (EC 2.7.1.140; 2.7.1.140-RXN)
   enzyme: inositol-tetrakisphosphate 5-kinase, encoded by AT5G07370.1; evidence: computational
   enzyme: polyphosphate 5-kinase, encoded by IPK2β (AT5G61760.1); evidence: experimental, PMID 12226109, 16107538
   enzyme: polyphosphate 5-kinase, encoded by IPK2α (AT5G07370.2); evidence: experimental, PMID 12226109
3. D-myo-inositol (1,3,4)-trisphosphate + ATP => H+ + D-myo-inositol (1,3,4,5)-tetrakisphosphate + ADP (EC 2.7.1.159; 2.7.1.139-RXN)
   enzyme: inositol-1,3,4-trisphosphate 5/6-kinase, encoded by AT4G08170.2, AT4G33770.1, AT2G43980.1; evidence: computational, experimental, PMID 17698066
   enzyme: Ins(1,3,4)P3 5-kinase, encoded by AT5G16760.1; evidence: experimental, PMID 9126335
4. D-myo-inositol (1,3,4,5)-tetrakisphosphate + ATP => H+ + D-myo-inositol 1,3,4,5,6-pentakisphosphate + ADP (EC 2.7.1.151; RXN-7184)
   enzyme: polyphosphate 6-kinase, encoded by IPK2α (AT5G07370.2); Km D-myo-inositol (1,3,4,5)-tetrakisphosphate 15.5 µM; evidence: experimental, PMID 12226109. Note: Other kinetic parameters for the recombinant (E.coli) AtIpk2α with respect to Ins(1,3,4,5)P4 are: Vmax 0.096 μmol.min^-1.min^-1.mg protein^-1 and Vmax/Km 0.0062 [PMID 12226109].
   enzyme: inositol-polyphosphate multikinase, encoded by AT5G07370.1; evidence: computational
   enzyme: polyphosphate 6-kinase, encoded by IPK2β (AT5G61760.1); evidence: experimental, PMID 12226109, 16107538
5. D-myo-inositol 1,3,4,5,6-pentakisphosphate + ATP => H+ + phytate + ADP (EC 2.7.1.158; RXN-7163)
   enzyme: inositol-pentakisphosphate 2-kinase, encoded by AT1G59312.1, AT1G58643.1, AT1G22100.1, AT1G59171.1, AT1G58936.1; evidence: computational
   enzyme: polyphosphate 2-kinase, encoded by IPK1 (AT5G42810.1); Km D-myo-inositol 1,3,4,5,6-pentakisphosphate 4.3 µM; evidence: experimental, PMID 16107538. Note: Other kinetic parameters for the recombinant (E.coli) AtIpk1 with respect to Ins(1,3,4,5,6)P5 are: Vmax 0.200 μmol.min^-1.min^-1.mg protein^-1 (see supplementary data of [PMID 16107538]).
   follows step 2

Genes (12): ITPK1, AT4G33770, AT4G08170, ITPK4, IPK2a, IPK2BETA, AT1G59312, AT1G58643, IPK1, AT1G22100, AT1G59171, AT1G58936

Identifier: PWY-6554
Synonyms: phytate biosynthesis
Pathway class: Phytate Biosynthesis
Linked pathways: D-myo-inositol (1,3,4)-trisphosphate -> D-myo-inositol (1,3,4)-trisphosphate biosynthesis; phytate -> inositol pyrophosphates biosynthesis
Evidence: experimental
References: PMID 14568069

Summary:
General Background

phytate (phytate, phytic acid) is one of the most prevalent forms of phosphorylated inositols in the eukaryotic cell, with a total concentration of 15-100 μM [PMID 3426614, 1684044, 8435066]. It's cellular distribution is not completely known - some of it is soluble, some is "wall-papered" around membranes, while some is bound to proteins [PMID 9838040]. In plant seeds, large amount of phytate are complexed with cations and deposited as globular inclusions in membrane-bound storage bodies [PMID 15700415].

The compound has been proposed to have a number of signaling roles, including regulation of insulin exocytosis [PMID 9114007], regulation of nuclear mRNA export [PMID 10390371, 10683435], binding of the clathrin assembly proteins AP2 and AP3 [PMID 1849645, 1371119], inhibition of clathrin cage assembly [PMID 7814377, 7829485], and inhibition of serine and threonine protein phosphatases that are thought to regulate L-type Ca2+ channels [PMID 9334307].

About This Pathway

In plant cells phytate serves as a storage form of myo-inositol, phosphate and mineral nutrients for utilization during seed germination and seedling growth. It is deposited within single-membrane storage organelles referred to as protein bodies and is usually present as mixed complexes with different cations, including K+, Mg2+, Ca2+, Fe2+, and Zn2+, known as phytin [PMID 11590064, 8744268]. Although phytin only makes up about 1% of the seed weight, it may contain up to 80% of the total seed phosphorus [PMID 15700415]. Phytate is also present in other plant tissues and organs such as pollen, roots, tuber and turions in smaller quantities [PMID 14568069]. 

One phytate biosynthetic pathway found in plants proceeds from D-myo-inositol (1,4,5)-trisphosphate (produced by phospholipase C) as described in 1D-myo-inositol hexakisphosphate biosynthesis I (from Ins(1,4,5)P3) by a series of successive phosphorylations carried out by only two enzymes.

A second, indirect pathway, has been suggested to occur via D-myo-inositol (1,3,4)-trisphosphate. The pathway is indirect because D-myo-inositol (1,3,4)-trisphosphate itself is produced from D-myo-inositol (1,4,5)-trisphosphate (see D-myo-inositol (1,3,4)-trisphosphate biosynthesis). However, once formed, D-myo-inositol (1,3,4)-trisphosphate can be phosphorylated by myo-inositol-1,3,4-trisphosphate 5/6-kinase (ITPK1), an enzyme that does not recognize D-myo-inositol (1,4,5)-trisphosphate as substrate [PMID 14568069]. The products of ITPK1 are then phosphorylated further by the same enzymes used in 1D-myo-inositol hexakisphosphate biosynthesis I (from Ins(1,4,5)P3).
